EC 3.4.24.23: matrilysin (BRENDA) (part 5 of 10)
Function in Homo sapiens: physiological function (matrix metalloproteinases take part in tumor invasion and metastasis through modification of the biological functions of various cell surface proteins and degradation of extracellular matrix proteins. Acidic lipids differentially regulate pericellular proteolysis by MMP-7 through allosteric alteration of the substrate-binding site and their inherent affinities for MMP-7 substrates, overview) [Yamamoto 2014]; physiological function (a long C-terminal portion of perlecan domain IV, DmIV-3, induces a strong clustering phenotype in the metastatic PCa cell lines, PC-3 and C4-2. MMP-7 digestion of Dm IV-3 reverses the clustering effect into one favoring cell dispersion, pro-metastasis effects of MMP-7 on prostate cancer cells) [Grindel 2014]; evolution (the enzyme is a member of a zinc-dependent endopeptidases family (MMPs)) [Huang 2014]; physiological function (the enzyme plays an important role in tumor microenvironment, it decreases the susceptibility to 5-fluorouracil in colon cancer cells) [Huang 2014]; malfunction (resveratrol attenuates renal injury and fibrosis by inhibiting epithelial-mesenchymal transition (EMT) process which is attributed to the fact that the up-regulated shRNA interfering MMP7 and sirtuin 1 (SIRT1) by resveratrol deacetylates Smad4 and inhibits MMP7 expression. In developing renal fibrosis, tubular epithelial cells in the kidney undergo epithelial-mesenchymal transition (EMT). Resveratrol reverses human kidney 2 (HK-2) cell EMT, renal I/R injury, and renal fibrosis. MMP7 inhibition is responsible for RSV-induced EMT repression) [Xiao 2016]; physiological function (matrix metalloproteinase 7 (MMP7) is reported to reduce E-cadherin and induce EMT by upregulation of beta-catenin/lymphoid enhancer-binding factor 1 (LEF1) signaling) [Xiao 2016]; metabolism (MMP-7-induced cancer cell aggregation is an important mechanism in cancer metastasis, and the soluble fragment of hepatocyte growth factor activator inhibitor type 1 (sHAI-1) is an essential component of MMP-7-induced stimulation of cancer metastasis) [Ishikawa 2017]; physiological function (matrix metalloproteinase-7 (MMP-7) plays important roles in tumor progression and metastasis. Treatment of human colon carcinoma cells with active MMP-7 in vitro induces cell aggregation by cleaving cell-surface proteins. MMP-7 binds to colon cancer cells via cell surface-bound cholesterol sulfate and induces significant cell aggregation by cleaving cell-surface protein(s). These aggregated cells exhibit a dramatically enhanced metastatic potential. MMP-7 induces homotypic tumor cell aggregation via proteolytic cleavage of the membrane-bound Kunitz-type inhibitor HAI-1. Cell-bound MMP-7 cleaves HAI-1 mainly between Gly451 and Leu452 and thereby releases the extracellular region as soluble HAI-1 (sHAI-1). sHAI-1 can induce cancer cell aggregation. MMP-7-catalyzed generation of sHAI-1 requires cholesterol sulfate (CS). Binding of MMP-7 to CS is important for cleavage of HAI-1 localized in raft region. The MMP-7-induced cell aggregation of colon carcinoma cells consists of two steps, initial loose cell aggregation is secondly converted to tight cell aggregation. Region of HAI-1 corresponding to amino acid residues 141-249 is essential for cell aggregation-inducing activity of MMP-7) [Ishikawa 2017]
Function in Homo sapiens: metabolism (yes-associated protein (YAP), EGFR, integrin-alpha2beta1 and MRLC produce a positive feedback loop that enhances MMP-7 expression. Stiff substrates enhance colorectal cancer cell viability by upregulating MMP-7 expression through a positive feedback loop) [Nukuda 2015]; physiological function (stiff substrates (like plastic) enhance colorectal cancer cell viability by upregulating MMP-7 expression through a positive feedback loop, in contrast to soft substrates (e.g. collagen type I). Yes-associated protein (YAP) activity increases MMP-7 expression on stiffer substrates) [Nukuda 2015]; malfunction (myofibroblasts exhibit increased migration and invasion in response to conditioned media from OE33 cells that is reduced by MMP-7 knockdown and immunoneutralization) [Garalla 2018]; metabolism (possible metabolism of MMP-7 by myofibroblasts studied by proteomic analysis indicates degradation via extensive endopeptidase, followed by amino- and carboxpeptidase, cleavages) [Garalla 2018]; physiological function (increased expression of MMP-7 in the progression to cancer. MMP-7 expression increases at the invasive front in esophageal adenocarcinoma (EAC), which may be partly attributable to activation of phosphatidylinositol 3-kinase. Secreted MMP-7 may modify the tumor microenvironment by stimulating stromal cell migration and invasion) [Garalla 2018]; malfunction (MMP-7 pro-domain mutants lacking the N-terminal linker of the pro-domain (DELTAN, residues 9-79), the C-terminal linker (DELTAC, residues 1-73), or both (DELTANC, residues 9-73) interact with GST-tagged extracellular domain of syndecan-2 (S2E) in pulldown assays) [Jang 2019]; metabolism (syndecans mediate the interaction between the ECM and the cell. Syndecan-2 regulates MMP-7 gene expression in colon cancer cells. The expression of a syndecan-2 mutant in which Tyr51 is changed to Ala diminishes the interaction between the syndecan-2 extracellular domain and the pro-domain of MMP-7. HT-29 colon adenocarcinoma cells expressing the interaction-defective mutant exhibit reductions in the cell-surface localization of MMP-7, the processing of pro-MMP-7 into active MMP-7, the MMP-7-mediated extracellular domain shedding of both syndecan-2 and E-cadherin, and syndecan-2-mediated anchorage-independent growth. Tyr51 of the syndecan-2 extracellular domain mediates its interaction with and a and activating processing of pro-MMP-7 and regulates MMP-7-dependent syndecan-2 functions. Syndecan-2 induces extracellular release of E-cadherin and supports the acquisition of a fibroblast-like morphology by regulation of MMP-7 in a colon cancer cell line) [Jang 2019]
Function in Homo sapiens: physiological function (the extracellular matrix (ECM) is the three-dimensional network that structurally and functionally integrates cells into tissues. Through its diversity in composition and physical nature, the ECM can perform many functions, such as providing support, separate tissues, and regulating intercellular communication. the matrix metalloproteinases (MMPs) perform important protease functions in extracellular matrix (ECM) degradation and remodeling. Matrix metalloproteinase-7 (MMP-7) plays a role in cancer progression. MMP-7 is overexpressed in a variety of epithelial cancers, such as stomach, liver, pancreatic, and colon cancer. Increased MMP-7 regulates cancer progression and invasion through regulating the proteolytic degradation of ECM molecules (e.g., elastin, type IV collagen, fibronectin, vitronectin, aggrecan, and proteoglycan), and non-ECM molecules (e.g., beta4 integrin, E-cadherin, FasL, proHB-EGF, and TNFalpha precursor). Syndecan-2 in association with MMP-7 regulates colon cancer activities. The N-terminal syndecan-2 extracellular domain directly interacts with the MMP-7 pro-domain, mutational analysis, overview) [Jang 2019]; determination of NMR structures of the proMMP-7 zymogen free in solution and bound to membrane mimics, as well as by probing with a membrane-responsive fluor. Binding of plasma membranes and internalization, and bicelle-induced removal of auto-inhibitory conformation, overview [Prior 2015]; physiological function (matrix metalloproteinase-7 (MMP-7) sheds signaling proteins from cell surfaces to activate bacterial killing, wound healing, and tumorigenesis, mechanism targeting soluble MMP-7 to membranes. MMP-7 regulates the remodeling of female reproductive organs by proteolytic activation of heparin-binding epidermal growth factor precursor (pro-HB-EGF) to activate its ErbB4 receptor in uterine and mammary epithelia and tumor cells) [Prior 2015]
Expression in Homo sapiens: down-regulated (inhibition of hyaluronan synthases HAS2 and HAS3 highly decreases MMP-7 expression and activity in SW620 cells) [Dunn 2009]; up-regulated (possibly SFRP5 downregulation upregulates MMP-7 via the noncanonical Wnt pathway, overview) [Zhao 2009]; up-regulated (MMP-7 expression is induced in te epidermis by physiological processes such as wound healing, but also malignant transformation of epidermal cells) [Hartmann-Petersen 2009]; down-regulated (fibulin-5 downregulates MMP-7, suppression of fibulin-5, as well as deletion of its RGD motif, induces MMP-7 expression in lung. Suppression of MMP-7 expression by fibulin-5 is mediated by an integrin-binding RGD motif via the extracellular signal-regulated kinase pathway) [Yue 2009]; down-regulated (dominant negative insulin-like growth factor-I receptor, i.e. IGF-IR/dn, suppresses MMP-7 expression in invasive subcutaneous tumors. IGF-stimulated secretion of matrilysin and IGF-IR/dn blocks IGF-mediated matrilysin induction in three gastrointestinal cancers, overview) [Adachi 2009]; up-regulated (IGF stimulates matrilysin expression in gastrointestinal cancer cell lines) [Adachi 2009]; down-regulated (andrographolide diminishes the activity and the mRNA and protein levels of MMP-7, but not MMP-2 or MMP-9. The downregulation of MMP-7 appears to be via the inactivation of activator protein-1, AP-1, overview) [Shi 2009]; down-regulated (1,25-dihydroxyvitamin D3, i.e. 1, 25(OH)2D3, significantly reduces the MMP-7 and MMP-9 and increases the TIMP-1 inhibitor level in Mycobacterium tuberculosis antigen stimulated and unstimulated mononuclear cell cultures of pulmonary tunerculosis patients as compared to healthy persons) [Anand 2009]; up-regulated (Mycobacterium tuberculosis infection and its antigen cause an increase in MMP-7 expression in mononuclear cell cultures of pulmonary tunerculosis patients as compared to healthy persons untreated with 1,25-dihydroxyvitamin D3) [Anand 2009]; up-regulated (serum MMP-7 is increased in diabetic renal disease and diabetic diastolic dysfunction) [Ban 2010]; up-regulated (Helicobacter pylori infection upregulates the expression of matrix metalloproteinases, involved in chronic inflammation, ulceration, and cancer development) [Yeh 2010]; up-regulated (syndecan-2 enhances both expression and secretion of MMP-7, directly interacts with pro-MMP-7, and potentiates the enzymatic activity of pro-MMP-7 by activating its processing into the active MMP-7. Syndecan-2 functions as a docking receptor for pro-MMP-7 in colon cancer cells, overview) [Ryu 2009]
Expression in Homo sapiens: down-regulated (expression of MMP-7 is downregulated by tamoxifen and 5-fluorouracil in combination in HT-29 cells) [Fang 2009]; up-regulated (infection by Mycobacterium tuberculosis upregulates MMP-7 expression) [Rand 2009]; no apparent regulation of the expression of MMP-7 by either tumor necrosis factor or enamel matrix derivative [Zeldich 2010]; up-regulated (MMP7 is upregulated by oxaliplatin in colon cancer cell lines. FasL expression is also upregulated by oxaliplatin treatment but decreased in the plasma membrane of resistant cells) [Almendro 2009]; down-regulated (resveratrol inhibits MMP7 expression) [Xiao 2016]; down-regulated (yes-associated protein (YAP) knockdown decreases MMP-7 expression. Treatment with inhibitors of epidermal growth factor receptor (EGFR) and myosin regulatory light chain (MRLC) and integrin-alpha2 or integrin-beta1 knockdown downregulate MMP-7 expression) [Nukuda 2015]; up-regulated (YAP, EGFR, integrin-alpha2beta1 and MRLC produce a positive feedback loop that enhances MMP-7 expression. Stiff substrates enhance colorectal cancer cell viability by upregulating MMP-7 expression through a positive feedback loop) [Nukuda 2015]
Localisation in Homo sapiens: extracellular (secretion of enzyme both to basolateral and apical compartment. Enzyme protein is more abundant in basolateral compartment, but the activity is 2fold higher in apical compartment. Enzyme overexpression increases cell saturation density as a result of increased cell proliferation due to apical enzyme activity) [Harrell 2005]; extracellular (plasma, MMP-7 levels correlate with the tumor development, overview) [Gershtein 2007]; intracellular (mucosal and tumor tissue) [Gershtein 2007]; extracellular (extracellular matrix) [Miyamoto 2007]; intracellular (pro-MMP-7 is diffusely distributed in epithelial cells of the endometrium, while the mature enzyme is located at the plasma membrane) [Berton 2007]; plasma membrane (pro-MMP-7 is diffusely distributed in epithelial cells of the endometrium, while the mature enzyme is located at the plasma membrane) [Berton 2007]; soluble (pro-MMP-7 is diffusely distributed in epithelial cells of the endometrium, while the mature enzyme is located at the plasma membrane) [Berton 2007]; extracellular (the enzyme is secreted via soluble N-ethylmaleimide sensitive fusion factor attachment protein receptor-facilitated exocytosis of MMP-7) [Gorodeski 2007]; estrogen stimulates activation of the pro-MMP-7 intracellularly and augmented secretion of the activated MMP-7 form, overview [Gorodeski 2007]; membrane (MMP-7 interacts with anionic, cationic and neutral lipid membranes, it interacts strongest with anionic membranes, overview) [Ganguly 2007]; synapse [Szklarczyk 2007]; extracellular [Ito 2007, Ichikawa 2006, Ulmer 2010, Leelawat 2009, Szarvas 2010, Kaner 2009, Zohny 2009, Scherer 2009, Ansell 2009, Almendro 2009, Huang 2014, Xiao 2016, Nukuda 2015, Jang 2019]; membrane (fetal membranes at term from women with no labor, i.e. cesarean delivery, with labor, i.e. normal delivery, and with labor during premature rupture of membranes, expression and activity of MMP-7 in fetal membranes during premature rupture of membranes is increased, while the TIMP-1 level is reduced, immunohistochemic analysis, overview) [Nishihara 2008]; extracellular (MMP-7 is secreted) [Yue 2009]; cytoplasm [Luukkaa 2009]; cell surface (the MMP-7 Asp137 genetic variant is preferentially localized to the cell surface plasma membrane) [Hung 2009]; cytosol (wild-type MMP-7 Gly137 is distributed both in the membrane and cytosol fractions) [Hung 2009]; extracellular (secretory MMP-7 has to be recruited onto the cell surface to hydrolyze biologically relevant molecules) [Hung 2009]
Localisation in Homo sapiens: plasma membrane (the MMP-7 Asp137 genetic variant is preferentially localized to the cell surface plasma membrane) [Hung 2009]; plasma membrane (wild-type MMP-7 Gly137 is distributed both in the membrane and cytosol fractions) [Hung 2009]; cell surface (syndecan-2 functions as a cell surface docking receptor for pro-MMP-7, overview) [Ryu 2009]; extracellular (MMP-7 is secreted, which is enhanced by syndecan-2) [Ryu 2009]; extracellular matrix [Kaner 2009]; extracellular (MMP7 is secreted mostly from the endometrial epithelium cells where attachment occurs) [Amir 2009]; cell surface (the enzyme is secreted) [Yamamoto 2010]; extracellular (the enzyme is secreted) [Yamamoto 2010, Yamamoto 2014, Grindel 2014, Fu 2019, Li 2015, Prior 2015]; the enzyme potentially associates with the cell surface via sulfatide and cardiolipin when they are overexpressed on the cell surface, molecular interaction, overview [Yamamoto 2014]; cytoplasm (the enzyme is expressed in the cytoplasm in colorectal cancer cells) [Huang 2014]; cell surface (extracellular MMP-7 binds to cell-surface cholesterol sulfate (CS) and acts as a membrane-associated protease) [Ishikawa 2017]; Expression of proMMP-7 but not secretion in myofibroblasts [Garalla 2018]; cell surface [Jang 2019]; plasma membrane (charge-triggered membrane insertion of matrix metalloproteinase-7. Binding to cholesterol sulfate partially embeds the protease in the bilayer, restricts its diffusion, and tips the active site away from the bilayer. Its insertion of hydrophobic residues organizes the lipids, pushing the head groups and sterol sulfate outward towards the enzyme's positive charge on the periphery of the enlarged interface. Fluorescence probing demonstrates a similar mode of binding to plasma membranes and internalized vesicles of colon cancer cells. Binding of bilayered micelles induces allosteric activation and conformational change in the auto-inhibitory peptide and the adjacent scissile site, illustrating a potential intermediate in the activation of the zymogen. Cholesterol sulfate reorients and inserts proMMP-7 into bicelles. Potential interactions of the II-III loop and interdomain linker with bilayer, NMR structure determination and analysis, overview) [Prior 2015]
Source tissue in Homo sapiens: culture medium (secreted by COS cells) [Quantin 1989, Browner 1995, Imai 1995]; rectal carcinoma cell [Imai 1995]; culture medium (transfected mouse myeloma cell conditioned) [Crabbe 1992]; culture medium (release by cytokinine-stimulated mesangial cells) [Marti 1992]; CaR-1 cell (rectal carcinoma cell) [Mochizuki 2004]; semen (presence of enzyme in plasma of normal and azoospermic semen) [Riccioli 2005]; pancreatic cancer cell (exclusive detection of active enzyme in conditioned medium of dissociated cells, detection of proenzyme only in conditioned medium of non-dissociated cells. Enzyme protein is greatly reduced by treatment with the epidermal growth factor receptor inhibitor AG1478 and the mitogen activated protein kinase kinase inhibitor U0126) [Tan 2005]; carcinoma cell (lung adenocarcinoma) [Shiomi 2005]; Caco-2 cell (induction of enzyme expression by TNF-alpha and interleukin IL-1beta) [Salmela 2004]; enterocyte (expression of matrix metalloproteinases MMP-1, MMP-7 and MMP-10 by migrating enterocytes bordering intestinal ulcers) [Salmela 2004]; WiDr cell (induction of enzyme expression by TNF-alpha and interleukin IL-1beta) [Salmela 2004]; melanoma cell (primary cutaneous and metastatic melanoma) [Kawasaki 2007]; colon (mucosa) [Gershtein 2007]; colorectal cancer cell [Gershtein 2007, Shi 2009, Kitamura 2009, Keles 2014]; commercial preparation [Gershtein 2007]; MMP-7 content is elevated in tumors compared to helathy mucosa [Gershtein 2007]; plasma [Gershtein 2007]; colonic cancer cell (MMP7 s generally not expressed by normal differentiated epithelial colon cells, but has been shown to be up-regulated in human colon adenomas and adenocarcinomas) [Remy 2006]; HT-29 cell (LN5 and MMP7 are coexpressed in HT29 cells, as well as in HT29 xenograft tumors and human colorectal adenocarcinomas, distribution, overview) [Remy 2006]; no activity in healthy colon tissue [Remy 2006]; breast cancer cell (early stage primary cancers, MMP-7 correlates with breast cancer development, overexpression of MMP-7 and ErbB4, overview) [Lynch 2007]; colon [Miyamoto 2007, Kirimlioglu 2006]; colonic cancer cell [Miyamoto 2007, Ichikawa 2006, Ulmer 2010, Ryu 2009, Fang 2009, Scherer 2009, Choi 2012, Ishikawa 2017]; HT-29 cell [Miyamoto 2007, Ulmer 2010, Adachi 2009, Ryu 2009, Choi 2012, Jang 2019]; endometrium [Berton 2007]; epithelial cell (pro-MMP-7 is diffusely distributed in epithelial cells of the endometrium, while the mature enzyme is located at the plasma membrane) [Berton 2007]

References:
[Quantin 1989] Quantin, B.; Murphy, G.; Breathnach, R. Pump-1 cDNA codes for a protein with characteristics similar to those of classical collagenase family members (1989), Biochemistry, 28, 5327-5334.
[Browner 1995] Browner, M.F.; Smith, W.W.; Castelhano, A.L. Matrilysin-inhibitor complexes: common themes among metalloproteases (1995), Biochemistry, 34, 6602-6610.
[Imai 1995] Imai, K.; Yokohama, Y.; Nakanishi, I.; Ohuchi, E.; Fujii, Y.; Nakai, N.; Okada, Y. Matrix metalloproteinase 7 (matrilysin) from human rectal carcinoma cells. Activation of the precursor, interaction with other matrix metalloproteinases and enzymic properties (1995), J. Biol. Chem., 270, 6691-6697.
[Crabbe 1992] Crabbe, T.; Willenbrock, F.; Eaton, D.; Hynds, P.; Carne, A.F.; Murphy, G.; Docherty, A.J.P. Biochemical characterization of matrilysin. Activation conforms to the stepwise mechanisms proposed for other matrix metalloproteinases (1992), Biochemistry, 31, 8500-8507.
[Marti 1992] Marti, H.P.; McNeil, L.; Thomas, G.; Davies, M.; Lovett, D.H. Molecular characterization of a low-molecular-mass matrix metalloproteinase secreted by glomerular mesangial cells as PUMP-1 (1992), Biochem. J., 285, 899-905.
[Mochizuki 2004] Mochizuki, S.; Shimoda, M.; Shiomi, T.; Fujii, Y.; Okada, Y. ADAM28 is activated by MMP-7 (matrilysin-1) and cleaves insulin-like growth factor binding protein-3 (2004), Biochem. Biophys. Res. Commun., 315, 79-84.
[Harrell 2005] Harrell, P.C.; McCawley, L.J.; Fingleton, B.; McIntyre, J.O.; Matrisian, L.M. Proliferative effects of apical, but not basal, matrix metalloproteinase-7 activity in polarized MDCK cells (2005), Exp. Cell Res., 303, 308-320.
[Riccioli 2005] Riccioli, A.; Dal Secco, V.; De Cesaris, P.; Starace, D.; Gandini, L.; Lenzi, A.; Dondero, F.; Padula, F.; Filippini, A.; Ziparo, E. Presence of membrane and soluble forms of Fas ligand and of matrilysin (MMP-7) activity in normal and abnormal human semen (2005), Hum. Reprod., 20, 2814-2820.
[Tan 2005] Tan, X.; Egami, H.; Abe, M.; Nozawa, F.; Hirota, M.; Ogawa, M. Involvement of MMP-7 in invasion of pancreatic cancer cells through activation of the EGFR mediated MEK-ERK signal transduction pathway (2005), J. Clin. Pathol., 58, 1242-1248.
[Shiomi 2005] Shiomi, T.; Inoki, I.; Kataoka, F.; Ohtsuka, T.; Hashimoto, G.; Nemori, R.; Okada, Y. Pericellular activation of proMMP-7 (promatrilysin-1) through interaction with CD151 (2005), Lab. Invest., 85, 1489-1506.
[Salmela 2004] Salmela, M.T.; Pender, S.L.; Karjalainen-Lindsberg, M.L.; Puolakkainen, P.; Macdonald, T.T.; Saarialho-Kere, U. Collagenase-1 (MMP-1), matrilysin-1 (MMP-7), and stromelysin-2 (MMP-10) are expressed by migrating enterocytes during intestinal wound healing (2004), Scand. J. Gastroenterol., 39, 1095-1104.
[Kawasaki 2007] Kawasaki, K.; Kawakami, T.; Watabe, H.; Itoh, F.; Mizoguchi, M.; Soma, Y. Expression of matrilysin (matrix metalloproteinase-7) in primary cutaneous and metastatic melanoma (2007), Br. J. Dermatol., 156, 613-619.
[Gershtein 2007] Gershtein, E.S.; Korotkova, E.A.; Shcherbakov, A.M.; Prorokov, V.V.; Golovkov, D.A.; Kushlinskii, N.E. Matrix metalloproteinases 7 and 9 and their types 1 and 4 tissue inhibitors in tumors and plasma of patients with colorectal cancer (2007), Bull. Exp. Biol. Med., 143, 459-462.
[Remy 2006] Remy, L.; Trespeuch, C.; Bachy, S.; Scoazec, J.Y.; Rousselle, P. Matrilysin 1 influences colon carcinoma cell migration by cleavage of the laminin-5 beta3 chain (2006), Cancer Res., 66, 11228-11237.
[Lynch 2007] Lynch, C.C.; Vargo-Gogola, T.; Martin, M.D.; Fingleton, B.; Crawford, H.C.; Matrisian, L.M. Matrix metalloproteinase 7 mediates mammary epithelial cell tumorigenesis through the ErbB4 receptor (2007), Cancer Res., 67, 6760-6767.
[Miyamoto 2007] Miyamoto, S.; Nakamura, M.; Yano, K.; Ishii, G.; Hasebe, T.; Endoh, Y.; Sangai, T.; Maeda, H.; Shi-Chuang, Z.; Chiba, T.; Ochiai, A. Matrix metalloproteinase-7 triggers the matricrine action of insulin-like growth factor-II via proteinase activity on insulin-like growth factor binding protein 2 in the extracellular matrix (2007), Cancer Sci., 98, 685-691.
[Berton 2007] Berton, A.; Selvais, C.; Lemoine, P.; Henriet, P.; Courtoy, P.J.; Marbaix, E.; Emonard, H. Binding of matrilysin-1 to human epithelial cells promotes its activity (2007), Cell. Mol. Life Sci., 64, 610-620.
[Kirimlioglu 2006] Kirimlioglu, H.; Kirimlioglu, V.; Yilmaz, S.; Sagir, V.; Coban, S.; Turkmen, E.; Hilmioglu, F. Role of matrix metalloproteinase-7 in colorectal adenomas (2006), Digest. Dis. Sci., 51, 2068-2072.
[Gorodeski 2007] Gorodeski, G.I. Estrogen decrease in tight junctional resistance involves matrix-metalloproteinase-7-mediated remodeling of occludin (2007), Endocrinology, 148, 218-231.
[Ganguly 2007] Ganguly, B.; Banerjee, J.; Elegbede, A.I.; Klocke, D.J.; Mallik, S.; Srivastava, D.K. Intrinsic selectivity in binding of matrix metalloproteinase-7 to differently charged lipid membranes (2007), FEBS Lett., 581, 5723-5726.
[Szklarczyk 2007] Szklarczyk, A.; Conant, K.; Owens, D.F.; Ravin, R.; McKay, R.D.; Gerfen, C. Matrix metalloproteinase-7 modulates synaptic vesicle recycling and induces atrophy of neuronal synapses (2007), Neuroscience, 149, 87-98.
[Ito 2007] Ito, T.K.; Ishii, G.; Chiba, H.; Ochiai, A. The VEGF angiogenic switch of fibroblasts is regulated by MMP-7 from cancer cells (2007), Oncogene, 26, 7194-7203.
[Ichikawa 2006] Ichikawa, Y.; Ishikawa, T.; Momiyama, N.; Kamiyama, M.; Sakurada, H.; Matsuyama, R.; Hasegawa, S.; Chishima, T.; Hamaguchi, Y.; Fujii, S.; Saito, S.; Kubota, K.; Hasegawa, S.; Ike, H.; Oki, S.; Shimada, H. Matrilysin (MMP-7) degrades VE-cadherin and accelerates accumulation of beta-catenin in the nucleus of human umbilical vein endothelial cells (2006), Oncol. Rep., 15, 311-315.
[Nishihara 2008] Nishihara, S.; Someya, A.; Yonemoto, H.; Ota, A.; Itoh, S.; Nagaoka, I.; Takeda, S. Evaluation of the expression and enzyme activity of matrix metalloproteinase-7 in fetal membranes during premature rupture of membranes at term in humans (2008), Reprod. Sci., 15, 156-165.
[Dunn 2009] Dunn, K.M.; Lee, P.K.; Wilson, C.M.; Iida, J.; Wasiluk, K.R.; Hugger, M.; McCarthy, J.B. Inhibition of hyaluronan synthases decreases matrix metalloproteinase-7 (MMP-7) expression and activity (2009), Surgery, 145, 322-329.
[Ulmer 2010] Ulmer, T.A.; Keeler, V.; Andre, S.; Gabius, H.J.; Loh, L.; Laferte, S. The tumor-associated antigen 90K/Mac-2-binding protein secreted by human colon carcinoma cells enhances extracellular levels of promatrilysin and is a novel substrate of matrix metalloproteinases-2, -7 (matrilysin) and -9: Implications of proteolytic clea (2010), Biochim. Biophys. Acta, 1800, 336-343.
[Zhao 2009] Zhao, C.; Bu, X.; Zhang, N.; Wang, W. Downregulation of SFRP5 expression and its inverse correlation with those of MMP-7 and MT1-MMP in gastric cancer (2009), BMC Cancer, 9, 224.
[Leelawat 2009] Leelawat, K.; Sakchinabut, S.; Narong, S.; Wannaprasert, J. Detection of serum MMP-7 and MMP-9 in cholangiocarcinoma patients: evaluation of diagnostic accuracy (2009), BMC Gastroenterol., 9, 30-38.
[Hartmann-Petersen 2009] Hartmann-Petersen, S.; Tammi, R.H.; Tammi, M.I.; Kosma, V.M. Depletion of cell surface CD44 in nonmelanoma skin tumours is associated with increased expression of matrix metalloproteinase 7 (2009), Br. J. Dermatol., 160, 1251-1257.
[Yue 2009] Yue, W.; Sun, Q.; Landreneau, R.; Wu, C.; Siegfried, J.M.; Yu, J.; Zhang, L. Fibulin-5 suppresses lung cancer invasion by inhibiting matrix metalloproteinase-7 expression (2009), Cancer Res., 69, 6339-6346.
[Adachi 2009] Adachi, Y.; Li, R.; Yamamoto, H.; Min, Y.; Piao, W.; Wang, Y.; Imsumran, A.; Li, H.; Arimura, Y.; Lee, C.T.; Imai, K.; Carbone, D.P.; Shinomura, Y. Insulin-like growth factor-I receptor blockade reduces the invasiveness of gastrointestinal cancers via blocking production of matrilysin (2009), Carcinogenesis, 30, 1305-1313.
[Shi 2009] Shi, M.D.; Lin, H.H.; Chiang, T.A.; Tsai, L.Y.; Tsai, S.M.; Lee, Y.C.; Chen, J.H. Andrographolide could inhibit human colorectal carcinoma Lovo cells migration and invasion via down-regulation of MMP-7 expression (2009), Chem. Biol. Interact., 180, 344-352.
[Anand 2009] Anand, S.P.; Selvaraj, P. Effect of 1, 25 dihydroxyvitamin D(3) on matrix metalloproteinases MMP-7, MMP-9 and the inhibitor TIMP-1 in pulmonary tuberculosis (2009), Clin. Immunol., 133, 126-131.
[Ban 2010] Ban, C.R.; Twigg, S.M.; Franjic, B.; Brooks, B.A.; Celermajer, D.; Yue, D.K.; McLennan, S.V. Serum MMP-7 is increased in diabetic renal disease and diabetic diastolic dysfunction (2010), Diabetes Res. Clin. Pract., 87, 335-341.
[Yeh 2010] Yeh, Y.C.; Sheu, B.S.; Cheng, H.C.; Wang, Y.L.; Yang, H.B.; Wu, J.J. Elevated serum matrix metalloproteinase-3 and -7 in H. pylori-related gastric cancer can be biomarkers correlating with a poor survival (2010), Digest. Dis. Sci., 55, 1649-1657.
[Luukkaa 2009] Luukkaa, H.; Klemi, P.; Leivo, I.; Maekitie, A.A.; Irish, J.; Gilbert, R.; Perez-Ordonez, B.; Hirsimaeki, P.; Vahlberg, T.; Kivisaari, A.; Kaehaeri, V.M.; Grenman, R. Expression of matrix metalloproteinase-1, -7, -9, -13, Ki-67, and HER-2 in epithelial-myoepithelial salivary gland cancer (2009), Head Neck, 32, 1019-1027.
[Hung 2009] Hung, T.M.; Chang, S.C.; Yu, W.H.; Wang, Y.W.; Huang, C.; Lu, S.C.; Lee, P.H.; Chang, M.F. A novel nonsynonymous variant of matrix metalloproteinase-7 confers risk of liver cirrhosis (2009), Hepatology, 50, 1184-1193.
[Szarvas 2010] Szarvas, T.; Becker, M.; Vom Dorp, F.; Meschede, J.; Scherag, A.; Bankfalvi, A.; Reis, H.; Schmid, K.W.; Romics, I.; Ruebben, H.; Erguen, S. Elevated serum matrix metalloproteinase 7 levels predict poor prognosis after radical prostatectomy (2010), Int. J. Cancer, 128, 1486-1492.
[Ryu 2009] Ryu, H.Y.; Lee, J.; Yang, S.; Park, H.; Choi, S.; Jung, K.C.; Lee, S.T.; Seong, J.K.; Han, I.O.; Oh, E.S. Syndecan-2 functions as a docking receptor for pro-matrix metalloproteinase-7 in human colon cancer cells (2009), J. Biol. Chem., 284, 35692-35701.
[Fang 2009] Fang, Y.J.; Pan, Z.Z.; Li, L.R.; Lu, Z.H.; Zhang, L.Y.; Wan, D.S. MMP7 expression regulated by endocrine therapy in ERbeta-positive colon cancer cells (2009), J. Exp. Clin. Cancer Res., 28, 132.
[Rand 2009] Rand, L.; Green, J.A.; Saraiva, L.; Friedland, J.S.; Elkington, P.T. Matrix metalloproteinase-1 is regulated in tuberculosis by a p38 MAPK-dependent, p-aminosalicylic acid-sensitive signaling cascade (2009), J. Immunol., 182, 5865-5872.
[Kaner 2009] Kaner, R.J.; Santiago, F.; Crystal, R.G. Up-regulation of alveolar macrophage matrix metalloproteinases in HIV1(+) smokers with early emphysema (2009), J. Leukoc. Biol., 86, 913-922.
[Zeldich 2010] Zeldich, E.; Koren, R.; Dard, M.; Weinberg, E.; Weinreb, M.; Nemcovsky, C.E. Enamel matrix derivative induces the expression of tissue inhibitor of matrix metalloproteinase-3 in human gingival fibroblasts via extracellular signal-regulated kinase (2010), J. Periodontal Res., 45, 200-206.
[Kitamura 2009] Kitamura, T.; Biyajima, K.; Aoki, M.; Oshima, M.; Taketo, M. Matrix metalloproteinase 7 is required for tumor formation, but dispensable for invasion and fibrosis in SMAD4-deficient intestinal adenocarcinomas (2009), Lab. Invest., 89, 98-105.
[Zohny 2009] Zohny, S.F.; Fayed, S.T. Clinical utility of circulating matrix metalloproteinase-7 (MMP-7), CC chemokine ligand 18 (CCL18) and CC chemokine ligand 11 (CCL11) as markers for diagnosis of epithelial ovarian cancer (2009), Med. Oncol., 27, 1246-1253.
[Scherer 2009] Scherer, R.L.; VanSaun, M.N.; McIntyre, J.O.; Matrisian, L.M. Optical imaging of matrix metalloproteinase-7 activity in vivo using a proteolytic nanobeacon (2009), Mol. Imaging, 7, 118-131.
[Ansell 2009] Ansell, A.; Jerhammar, F.; Ceder, R.; Grafstroem, R.; Grenman, R.; Roberg, K. Matrix metalloproteinase-7 and -13 expression associate to cisplatin resistance in head and neck cancer cell lines (2009), Oral Oncol., 45, 866-871.
[Almendro 2009] Almendro, V.; Ametller, E.; Garcia-Recio, S.; Collazo, O.; Casas, I.; Auge, J.M.; Maurel, J.; Gascon, P. The role of MMP7 and its cross-talk with the FAS/FASL system during the acquisition of chemoresistance to oxaliplatin (2009), PLoS ONE, 4, e4728.
[Amir 2009] Amir, M.; Romano, S.; Goldman, S.; Shalev, E. Plexin-B1, glycodelin and MMP7 expression in the human fallopian tube and in the endometrium (2009), Reprod. Biol. Endocrinol., 7, 152.
[Choi 2012] Choi, S.; Kim, J.Y.; Park, J.H.; Lee, S.T.; Han, I.O.; Oh, E.S. The matrix metalloproteinase-7 regulates the extracellular shedding of syndecan-2 from colon cancer cells (2012), Biochem. Biophys. Res. Commun., 417, 1260-1264.
[Yamamoto 2010] Yamamoto, K.; Miyazaki, K.; Higashi, S. Cholesterol sulfate alters substrate preference of matrix metalloproteinase-7 and promotes degradations of pericellular laminin-332 and fibronectin (2010), J. Biol. Chem., 285, 28862-28873.
[Keles 2014] Keles, D.; Arslan, B.; Terzi, C.; Tekmen, I.; Dursun, E.; Altungoz, O.; Oktay, G. Expression and activity levels of matrix metalloproteinase-7 and in situ localization of caseinolytic activity in colorectal cancer (2014), Clin. Biochem., 47, 1265-1271.
[Yamamoto 2014] Yamamoto, K.; Miyazaki, K.; Higashi, S. Pericellular proteolysis by matrix metalloproteinase-7 is differentially modulated by cholesterol sulfate, sulfatide, and cardiolipin (2014), FEBS J., 281, 3346-3356.
[Grindel 2014] Grindel, B.; Martinez, J.; Pennington, C.; Muldoon, M.; Stave, J.; Chung, L.; Farach-Carson, M. Matrilysin/matrix metalloproteinase-7(MMP7) cleavage of perlecan/HSPG2 creates a molecular switch to alter prostate cancer cell behavior (2014), Matrix Biol., 36, 64-76.
[Huang 2014] Huang, Y.; Yu, H.; Lei, H.; Xie, C.; Zhong, Y. Matrix metalloproteinase 7 is a useful marker for 5-fluorouracil-based adjuvant chemotherapy in stage II and stage III colorectal cancer patients (2014), Med. Oncol., 31, 824.
[Xiao 2016] Xiao, Z.; Chen, C.; Meng, T.; Zhang, W.; Zhou, Q. Resveratrol attenuates renal injury and fibrosis by inhibiting transforming growth factor-beta pathway on matrix metalloproteinase 7 (2016), Exp. Biol. Med. (Maywood), 241, 140-146 .
[Ishikawa 2017] Ishikawa, T.; Kimura, Y.; Hirano, H.; Higashi, S. Matrix metalloproteinase-7 induces homotypic tumor cell aggregation via proteolytic cleavage of the membrane-bound Kunitz-type inhibitor HAI-1 (2017), J. Biol. Chem., 292, 20769-20784 .
[Fu 2019] Fu, H.; Zhou, D.; Zhu, H.; Liao, J.; Lin, L.; Hong, X.; Hou, F.F.; Liu, Y. Matrix metalloproteinase-7 protects against acute kidney injury by priming renal tubules for survival and regeneration (2019), Kidney Int., 95, 1167-1180 .
[Nukuda 2015] Nukuda, A.; Sasaki, C.; Ishihara, S.; Mizutani, T.; Nakamura, K.; Ayabe, T.; Kawabata, K.; Haga, H. Stiff substrates increase YAP-signaling-mediated matrix metalloproteinase-7 expression (2015), Oncogenesis, 4, e165 .
[Garalla 2018] Garalla, H.M.; Lertkowit, N.; Tiszlavicz, L.; Reisz, Z.; Holmberg, C.; Beynon, R.; Simpson, D.; Varga, A.; Kumar, J.D.; Dodd, S.; Pritchard, D.M.; Moore, A.R.; Rosztoczy, A.I.; Wittman, T.; Simpson, A.; Dockray, G.J.; Varro, A. Matrix metalloproteinase (MMP)-7 in Barrett's esophagus and esophageal adenocarcinoma expression, metabolism, and functional significance (2018), Physiol. Rep., 6, e13683 .
[Li 2015] Li, M.; Zhang, Y.; Tian, H.; Zheng, M.; Yang, M.; Fang, H.; Xie, Y.; Jin, J. Nitro-based selective inhibitors against matrix metalloproteinase-7 over matrix metalloproteinase-1 (2015), RSC Adv., 5, 104725-104732 .
[Jang 2019] Jang, B.; Yun, J.H.; Choi, S.; Park, J.; Shin, D.H.; Lee, S.T.; Lee, W.; Oh, E.S. Tyrosine 51 residue of the syndecan-2 extracellular domain is involved in the interaction with and activation of pro-matrix metalloproteinase-7 (2019), Sci. Rep., 9, 10625 .
[Prior 2015] Prior, S.H.; Fulcher, Y.G.; Koppisetti, R.K.; Jurkevich, A.; Van Doren, S.R. Charge-triggered membrane insertion of matrix metalloproteinase-7, supporter of innate immunity and tumors (2015), Structure, 23, 2099-2110 .